Pathway figure: Inactivation of the p53 pathway leads to genomic instability and tumor progression
Paper: A Comprehensive Review of Nanotechnological Innovations in Cancer: from Molecular Pathways to Clinical Applications. Saqib Nawaz, et al. J Cancer. 2026;17(3). PMC13003547, F7
Text mining of the figure suggests these Homo sapiens genes: BAX, BBC3, PMAIP1, MDM2, TP53, TP63, TP73, CDKN1A, TCEAL1, NSG1, H3P16, GADD45A

Caption: Inactivation of the p53 pathway leads to genomic instability and tumor progression. The p53 tumor suppressor coordinates cellular stress responses, inducing cell-cycle arrest or apoptosis to maintain genomic integrity. Mutations in TP53, which are common in over 50% of human cancers, disable these protective functions, allowing the accumulation of DNA damage and unchecked proliferation
